MPO
Type: protein
Organism: Homo sapiens
Identifier: P05164
Protein name: Myeloperoxidase

Curated causal relations that act on it:
- KRT1 (Keratin, type II cytoskeletal 1) up-regulates the quantity of MPO by binding.
  Evidence (PMID 17591979; Homo sapiens; Regulation of binding): CK1 and CK9 specifically bind MPO. MPO is internalized by endothelial cells through a direct interaction with the endothelial surface protein CK1